Reaction: H2O + O2 + Urate <-> H2O2 + 5-Hydroxyisourate (SABIO-RK)

Arthrobacter globiformis: factor-independent urate hydroxylase (EC 1.7.3.3), uox (D0VWQ1). Source: A novel laccase with urate oxidation activity from Lysobacter sp. T-15 (PMID 20675295).
  H2O + Urate + O2 => H2O2 + 5-Hydroxyisourate; cofactor Cu2+; rate law Michaelis-Menten; pH 7, 37 °C; Vmax/Km(Urate) 5.717 l g^-1 s^-1, Vmax 0.0004 mol s^-1 g^-1, concentration(Urate) 5e-05 to 0.001 M, Km(Urate) 7e-05 M
  O2 + Urate + H2O => H2O2 + 5-Hydroxyisourate; inhibited by NaCl; cofactor Cu2+; rate law Noncompetitive inhibition; pH 7, 37 °C; Ki(NaCl) 0.0057 M, concentration(Urate) 5e-05 to 0.001 M, concentration(NaCl) 0 to 0.2 M
Bacillus subtilis: factor-independent urate hydroxylase (EC 1.7.3.3).
  Urate + O2 + H2O => H2O2 + 5-Hydroxyisourate; recombinant; pH 8; Km(Urate) 2.4e-05 ± 5e-06 M, kcat 3.26 ± 0.12 s^-1, concentration(Urate) 0 to 0.0001 M, kcat/Km(Urate) 9.7e+04 ± 1.5e+04 M^-1 s^-1
Bacillus subtilis: factor-independent urate hydroxylase (EC 1.7.3.3), pucL (O32141). Source: General base catalysis in the urate oxidase reaction: evidence for a novel Thr-Lys catalytic diad (PMID 12680763).
  Urate + H2O + O2 => 5-Hydroxyisourate + H2O2
  Urate + H2O + O2 => H2O2 + 5-Hydroxyisourate
  H2O + O2 + Urate => 5-Hydroxyisourate + H2O2
  values for wildtype, pH 8.0: Km(Urate) 2.4e-05 M, kcat(Urate) 3.26 s^-1, kcat/Km(Urate) 9.7e+04 M^-1 s^-1
  values for mutant D70A, pH 8.0: Km(Urate) 2.8e-05 M, kcat(Urate) 2.1 s^-1, kcat/Km(Urate) 7.5e+04 M^-1 s^-1
  values for mutant T69A, pH 8.0: Km(Urate) 0.00017 M, kcat(Urate) 0.099 s^-1, kcat/Km(Urate) 5.8e+06 M^-1 s^-1
  values for mutant K9M, pH 8.0: Km(Urate) 5.1e-05 M, kcat(Urate) 0.0135 s^-1, kcat/Km(Urate) 2.6e+06 M^-1 s^-1
  values for mutant T69V, pH 8.0: Km(Urate) 0.00105 M, kcat(Urate) 0.0198 s^-1, kcat/Km(Urate) 1.9e+06 M^-1 s^-1
  values for mutant T69A/K9M, pH 8.0: Km(Urate) 0.000547 M, kcat(Urate) 0.036 s^-1, kcat/Km(Urate) 6.6e+06 M^-1 s^-1
Glycine max: factor-independent urate hydroxylase (EC 1.7.3.3). Source: Uricase from soybean root nodules: purification, properties, and comparison with the enzyme from cowpea (PMID 6685457).
  H2O + Urate + O2 => 5-Hydroxyisourate + H2O2; tissue nodule; rate law Ternary Complex Mechanism; pH 9.5, 22 °C; Km(O2) 3.1e-05 ± 5e-06 M, Km(Urate) 1e-05 ± 1e-06 M, concentration(O2) 3e-05 to 0.0002 M, concentration(Urate) 1.4e-05 to 0.0001 M
  Urate + O2 + H2O => 5-Hydroxyisourate + H2O2; tissue nodule; inhibited by Xanthine; rate law Competitive inhibition; pH 9.5, 22 °C; concentration(O2) 0.00025 M, concentration(Urate) 1.6e-05 to 0.0001 M, Ki(Xanthine) 1e-05 M, concentration(Xanthine) 0 to 3e-05 M
Lysobacter sp. T-15: factor-independent urate hydroxylase (EC 1.7.3.3). Source: A novel laccase with urate oxidation activity from Lysobacter sp. T-15 (PMID 20675295).
  H2O + O2 + Urate => 5-Hydroxyisourate + H2O2; cofactor Cu2+; rate law Michaelis-Menten; recombinant; pH 7, 37 °C; Vmax 0.002217 mol s^-1 g^-1, Vmax/Km(Urate) 6.15 l g^-1 s^-1, concentration(Urate) 5e-05 to 0.001 M, Km(Urate) 0.00036 M
  O2 + H2O + Urate => 5-Hydroxyisourate + H2O2; inhibited by NaCl; cofactor Cu2+; rate law Competitive inhibition; recombinant; pH 7, 37 °C; concentration(NaCl) 0 to 0.2 M, concentration(Urate) 5e-05 to 0.001 M, Ki(NaCl) 0.2 M